Organism: Escherichia coli K-12 MG1655
EC: 2.6.1.52
Location: Cytoplasm
General function: Involved in metabolic process
Specific function: Catalyzes the reversible conversion of 3- phosphohydroxypyruvate to phosphoserine and of 3-hydroxy-2-oxo-4- phosphonooxybutanoate to phosphohydroxythreonine. Is involved in both pyridoxine and serine biosynthesis

Reactions:
2-Oxo-3-hydroxy-4-phosphobutanoic acid + L-Glutamic acid + L-Glutamate <=> A-Ketoglutaric acid oxime + O-Phospho-4-hydroxy-L-threonine
L-Glutamic acid + L-Glutamate <=> O-Phospho-4-hydroxy-L-threonine + A-Ketoglutaric acid oxime
Chorismate <=> Prephenate

Metabolites:
2-Oxo-3-hydroxy-4-phosphobutanoic acid; alpha-Ketoglutarate; DL-O-Phosphoserine; L-Glutamate; O-Phospho-4-hydroxy-L-threonine; Oxoglutaric acid; Phosphohydroxypyruvic acid; Phosphoserine

Gene Ontology:
Function: binding; catalytic activity; cofactor binding; pyridoxal phosphate binding
Process: cellular amino acid and derivative metabolic process; cellular amino acid metabolic process; cellular metabolic process; L-serine biosynthetic process; L-serine metabolic process; metabolic process; serine family amino acid metabolic process

References:
PMID 9278503, PMID 8706854, PMID 3518706, PMID 16738553, PMID 10024454, PMID 2121717, PMID 9298646, PMID 8905232, PMID 2682527

Protein: Phosphoserine aminotransferase (serC, b0907, UniProt P23721); also called Phosphohydroxythreonine aminotransferase, PSAT